Disease: Cryptorchidism
KEGG disease H02176
Category: Congenital malformation

Cryptorchidism is the absence of at least one testicle from the scrotum. It is the most common birth defect involving the male genitalia. It is associated with a higher risk of developing testicular tumors in adulthood. Studies in humans have investigated the possibility that mutations in the INSL3 gene are the cause of cryptorchidism. It has shown that INSL3 is involved in testicular descent, however, mutations of this gene are not a frequent cause of cryptorchidism.

Genes:
  INSL3 (insulin like 3)

Drugs:
  Testosterone undecanoate

Classification:
  Human diseases in ICD-11 classification > 20 Developmental anomalies > Structural developmental anomalies primarily affecting one body system > Structural developmental anomalies of the male genital system > LB52  Cryptorchidism

Cross-references:
  ICD-11: LB52
  MeSH: D003456
  OMIM: 219050

References:
  Thorup J et al. What is new in cryptorchidism and hypospadias--a critical review on the testicular dysgenesis hypothesis. J Pediatr Surg 45:2074-86 (2010) doi:10.1016/j.jpedsurg.2010.07.030
  Canto P et al. A novel mutation of the insulin-like 3 gene in patients with cryptorchidism. J Hum Genet 48:86-90 (2003) doi:10.1007/s100380300012
  Leslie SW and Villanueva CA. Cryptorchidism StatPearls (2020)
